Reaction: 9 malonyl-CoA (MNXM1106093) + 11 NADPH (MNXM738702) = 11 CO2 (MNXM13) + 11 NADP(+) (MNXM5) + 11 CoA (MNXM727276) + spinosyn macrolactone (MNXM819874) + 5 H2O (WATER)
Not balanced or not checked.

The same reaction in each source database:
- ModelSEED: 11 NADPH + 22 H+ + 9 Malonyl-CoA = 5 H2O + 11 NADP + 11 CoA + 11 CO2 + (3E,5E,7E,10R,12R,13E,16R,17R,18S,22S)-22-ethyl-10,12,16,18-tetrahydroxy-17-methyl-1-oxacyclodocosa-3,5,7,13-tetraen-2-one

Names: spinosyn cyclic macrolactone synthase

Source identifiers: ModelSEED rxn40913
MetaNetX MNXR183738
